BFAR
Type: protein
Organism: Homo sapiens
Identifier: Q9NZS9
Protein name: Bifunctional apoptosis regulator

Curated causal relations that act on it:
- Ub:E2 (complex: E2 conjugating enzyme, Ubiquitin) up-regulates the activity of BFAR by ubiquitination.
  Evidence (PMID 34199813; Homo sapiens): The ubiquitination process is mediated sequentially by three classes of enzymes consisting of a Ub-activating enzyme E1, a Ub-conjugating enzyme E2, and a Ub ligase E3. Ub is first activated by E1 in an adenosine 5′-triphosphate (ATP)-dependent manner t